Caption: Genes involved in pathways related to the yellow leaf mutant of Torreya grandis ‘Merrillii’. (A), The porphyrin and chlorophyll metabolic pathway; (B), the photosynthetic pathway.
Paper: Molecular and Photosynthetic Performance in the Yellow Leaf Mutant of Torreya grandis According to Transcriptome Sequencing, Chlorophyll a Fluorescence, and Modulated 820 nm Reflection. Jianshuang Shen, et al. Cells. 2022 Feb;11(3):431. PMC8834079, F6
Pathway figure: Molecular and Photosynthetic Performance in the Yellow Leaf Mutant of Torreya grandis According to Transcriptome Sequencing, Chlorophyll a Fluorescence, and Modulated 820 nm Reflection
